Pathway: pyridoxine 5'-phosphate biosynthesis
Organism: Synechococcus sp. (strain WH7803)

Class: Cofactor biosynthesis

Sub-pathway: pyridoxine 5'-phosphate from D-erythrose 4-phosphate
Step 5 of 5: Pyridoxine 5'-phosphate synthase, gene pdxJ (SynWH7803_1371), UniProt A5GLI2, EC 2.6.99.2
  3-amino-2-oxopropyl phosphate + 1-deoxy-D-xylulose 5-phosphate = pyridoxine 5'-phosphate + phosphate + 2 H2O + H(+) [RHEA:15265]
  Location: Cytoplasm
  Function: Catalyzes the complicated ring closure reaction between the two acyclic compounds 1-deoxy-D-xylulose-5-phosphate (DXP) and 3-amino-2-oxopropyl phosphate (1-amino-acetone-3-phosphate or AAP) to form pyridoxine 5'-phosphate (PNP) and inorganic phosphate.
  Evidence for the pathway: by sequence model
